Organism: Rattus norvegicus
Source: PhosphoSitePlus regulatory sites

Modified sites with a known effect (2):
- S94 phosphorylation: SDRGVRLsLPRASSL | function: molecular association, regulation; intracellular localization | process: endocytosis, induced | protein binding: ADRA2A (disrupted) | PMID 12417592; 18367453; 23965992
- S177 phosphorylation: LLRQERAsLQDRKLD | function: molecular association, regulation; intracellular localization | process: endocytosis, induced | protein binding: ADRA2A (disrupted) | PMID 12417592; 18367453; 23965992

Protein: Ppp1r9b (protein phosphatase 1, regulatory subunit 9B)
Protein type: Adaptor/scaffold; Protein phosphatase, regulatory subunit
UniProt: O35274
